A KEGG ortholog group

Pathways
  Ribosome biogenesis in eukaryotes (map03008)
  RNA degradation (map03018)

Functional classification
  KEGG Orthology (KO) > Brite Hierarchies > Protein families: genetic information processing > Messenger RNA biogenesis
  KEGG Orthology (KO) > Brite Hierarchies > Protein families: genetic information processing > Ribosome biogenesis
  KEGG Orthology (KO) > Brite Hierarchies > Protein families: genetic information processing > Transfer RNA biogenesis
  KEGG Orthology (KO) > Brite Hierarchies > Protein families: genetic information processing > Chromosome and associated proteins
  Messenger RNA biogenesis > Eukaryotic type > mRNA surveillance and transport factors > mRNA cycle factors > Common to processing body (P body) and stress granule
  Messenger RNA biogenesis > Eukaryotic type > mRNA degradation factors > 5'-3' decay > 5' exonucleases
  Ribosome biogenesis > Eukaryotic type > Pre-60S particles > RNases
  Transfer RNA biogenesis > Eukaryotic type > tRNA degradation factors > Rapid tRNA decay (RTD) pathway factors
  Chromosome and associated proteins > Eukaryotic type > Gene silencing > piRNA pathway

Name of this ortholog: 5'-3' exoribonuclease 1
KEGG ortholog K12618
Symbol: XRN1, SEP1, KEM1
EC: 3.1.13.-

Genes in model organisms
  Homo sapiens (human): XRN1
  Mus musculus (house mouse): Xrn1
  Drosophila melanogaster (fruit fly): pcm
  Caenorhabditis elegans (nematode): xrn-1
  Saccharomyces cerevisiae (budding yeast): XRN1
  Rattus norvegicus (rat): Xrn1
  Danio rerio (zebrafish): xrn1
  Schizosaccharomyces pombe (fission yeast): exo2

References
  Chernyakov I et al. Degradation of several hypomodified mature tRNA species in Saccharomyces cerevisiae is mediated by Met22 and the 5'-3' exonucleases Rat1 and Xrn1. Genes Dev 22:1369-80 (2008) doi:10.1101/gad.1654308
  Mullen TE and Marzluff WF. Degradation of histone mRNA requires oligouridylation followed by decapping and simultaneous degradation of the mRNA both 5' to 3' and 3' to 5'. Genes Dev 22:50-65 (2008) doi:10.1101/gad.1622708
